VTE4 (Tocopherol O-methyltransferase, chloroplastic, Q9ZSK1), Arabidopsis thaliana
============================================================

Lipid metabolism enzyme curated in SwissLipids (SLP:000001490). Curated reactions: 2.

1. gamma-tocopherol + S-adenosyl-L-methionine => H+ + (+)-α-tocopherol + S-adenosyl-L-homocysteine (RHEA:24013)
2. S-adenosyl-L-methionine + delta-tocopherol => S-adenosyl-L-homocysteine + H+ + beta-tocopherol (RHEA:37992)